MNXR165321: reaction in the MetaNetX namespace

Reaction: UDP + eugenol beta-primeveroside + H(+) = UDP-alpha-D-xylose + eugenyl-O-beta-D-glucopyranoside
Mass and charge balanced.
EC numbers: 2.4.1

The same reaction in each source database:
- MetaCyc RXN18C3-55: UDP-alpha-D-xylose + eugenyl-O-beta-D-glucopyranoside => eugenol beta-primeveroside + UDP + H+
